Curated chemical-gene interactions, Comparative Toxicogenomics Database (part 6 of 11)
Organism: Homo sapiens

- NFATC4 protein inhibits the reaction [pterostilbene inhibits the reaction [the compound results in increased expression of RIPK3 mRNA]] (PMID 34474091)
- pterostilbene inhibits the reaction [the compound results in increased expression of and results in increased acetylation of NFATC4 protein] (PMID 34474091)
- SIRT2 protein affects the reaction [pterostilbene inhibits the reaction [the compound results in increased expression of and results in increased acetylation of NFATC4 protein]] (PMID 34474091)
- SIRT2 protein affects the reaction [pterostilbene inhibits the reaction [the compound results in increased expression of NFATC4 protein]] (PMID 34474091)
- [2-methyl-2H-pyrazole-3-carboxylic acid (2-methyl-4-o-tolylazophenyl)amide inhibits the reaction [the compound co-treated with Benzo(a)pyrene]] which results in increased expression of NFE2L2 mRNA (PMID 35412187)
- [the compound co-treated with Benzo(a)pyrene] results in increased expression of NFE2L2 mRNA (PMID 35412187)
- Gallic Acid inhibits the reaction [the compound results in decreased expression of NFE2L2 mRNA] (PMID 30853489)
- Gallic Acid inhibits the reaction [the compound results in decreased expression of NFE2L2 protein] (PMID 30853489)
- [lucidone co-treated with the compound] results in increased expression of NFE2L2 mRNA (PMID 22484158)
- NFE2L2 protein affects the reaction [Gallic Acid inhibits the reaction [the compound results in increased expression of RIPK3 mRNA]] (PMID 30853489)
- NFE2L2 protein inhibits the reaction [the compound results in increased abundance of Reactive Oxygen Species] (PMID 23994065)
- NFE2L2 protein inhibits the reaction [the compound results in increased expression of RIPK3 mRNA] (PMID 30853489)
- NFE2L2 protein promotes the reaction [the compound results in increased expression of and results in increased activity of SOD1 protein] (PMID 23994065)
- NFE2L2 protein promotes the reaction [the compound results in increased expression of NQO1 mRNA] (PMID 23994065)
- NFE2L2 protein promotes the reaction [the compound results in increased expression of NQO1 protein] (PMID 23994065)
- NFE2L2 protein promotes the reaction [the compound results in increased expression of SOD1 mRNA] (PMID 23994065)
- NFE2L2 protein results in decreased susceptibility to the compound (PMID 23994065)
- pterostilbene inhibits the reaction [the compound results in decreased expression of NFE2L2 protein] (PMID 34474091)
- RIPK3 protein inhibits the reaction [pterostilbene inhibits the reaction [the compound results in decreased expression of NFE2L2 protein]] (PMID 34474091)
- Staurosporine inhibits the reaction [the compound affects the localization of NFE2L2 protein] (PMID 22530035)
- U 0126 inhibits the reaction [the compound affects the localization of NFE2L2 protein] (PMID 22530035)
- the compound results in increased activity of [NFKB2 protein binds to NFKB1 protein] (PMID 10573527)
- the compound results in increased activity of [RELA protein binds to NFKB1 protein] (PMID 10573527)
- rhoifolin inhibits the reaction [the compound results in increased phosphorylation of NFKBIA protein] (PMID 35685625)
- [sodium arsenite co-treated with the compound] results in decreased expression of NFKBIA protein (PMID 26220687)
- [[Gasoline co-treated with the compound] results in increased abundance of [Particulate Matter co-treated with Polycyclic Aromatic Hydrocarbons]] which results in increased expression of NKIRAS2 mRNA (PMID 29432896)
- acanthoic acid inhibits the reaction [[the compound co-treated with Lipopolysaccharides] results in increased expression of NLRP3 protein] (PMID 28964808)
- [the compound co-treated with Lipopolysaccharides] results in increased expression of NLRP3 protein (PMID 28964808)
- pterostilbene inhibits the reaction [the compound results in increased expression of NLRP3 protein] (PMID 34474091)
- rhoifolin inhibits the reaction [the compound results in increased expression of NLRP3 protein] (PMID 35685625)
- RIPK3 protein inhibits the reaction [pterostilbene inhibits the reaction [the compound results in increased expression of NLRP3 protein]] (PMID 34474091)
- [the compound co-treated with Folic Acid] results in decreased expression of NNAT mRNA (PMID 23378141)
- [the compound results in increased expression of NOS2 protein] which results in increased abundance of Nitric Oxide (PMID 18845238)
- [[Gasoline co-treated with the compound] results in increased abundance of [Particulate Matter co-treated with Polycyclic Aromatic Hydrocarbons]] which results in increased expression of NPIPA1 mRNA (PMID 29432896)
- [[Gasoline co-treated with the compound] results in increased abundance of [Particulate Matter co-treated with Polycyclic Aromatic Hydrocarbons]] which results in increased expression of NPIPB11 mRNA (PMID 29432896)
- [[Gasoline co-treated with the compound] results in increased abundance of [Particulate Matter co-treated with Polycyclic Aromatic Hydrocarbons]] which results in increased expression of NPIPB2 mRNA (PMID 29432896)
- [[Gasoline co-treated with the compound] results in increased abundance of [Particulate Matter co-treated with Polycyclic Aromatic Hydrocarbons]] which results in increased expression of NPIPB8 mRNA (PMID 29432896)
- [[Gasoline co-treated with the compound] results in increased abundance of [Particulate Matter co-treated with Polycyclic Aromatic Hydrocarbons]] which results in increased expression of NPLOC4 mRNA (PMID 29432896)
- [[Gasoline co-treated with the compound] results in increased abundance of [Particulate Matter co-treated with Polycyclic Aromatic Hydrocarbons]] which results in decreased expression of NPM1P35 mRNA (PMID 29432896)
- [[Gasoline co-treated with the compound] results in increased abundance of [Particulate Matter co-treated with Polycyclic Aromatic Hydrocarbons]] which results in increased expression of NPTX1 mRNA (PMID 29432896)
- [2-methyl-2H-pyrazole-3-carboxylic acid (2-methyl-4-o-tolylazophenyl)amide inhibits the reaction [the compound co-treated with Benzo(a)pyrene]] which results in increased expression of NQO1 mRNA (PMID 35412187)
- [the compound co-treated with Benzo(a)pyrene] results in increased expression of NQO1 mRNA (PMID 35412187)
- [the compound co-treated with Folic Acid] results in decreased expression of NQO1 mRNA (PMID 23378141)
- pterostilbene inhibits the reaction [the compound results in decreased expression of NQO1 protein] (PMID 34474091)
- RIPK3 protein inhibits the reaction [pterostilbene inhibits the reaction [the compound results in decreased expression of NQO1 protein]] (PMID 34474091)
- [artenimol co-treated with NR1H4 protein] inhibits the reaction [the compound results in decreased expression of NR1H4 mRNA] (PMID 27939985, 27939985)
- [artenimol co-treated with NR1H4 protein] inhibits the reaction [the compound results in decreased expression of NR1H4 protein] (PMID 27939985)
- [artenimol co-treated with NR1H4 protein] inhibits the reaction [the compound results in decreased expression of PPARA mRNA] (PMID 27939985)
- [artenimol co-treated with NR1H4 protein] inhibits the reaction [the compound results in decreased expression of PPARA protein] (PMID 27939985)
- [artenimol co-treated with NR1H4 protein] inhibits the reaction [the compound results in increased expression of SREBF1 mRNA] (PMID 27939985)
- [artenimol co-treated with NR1H4 protein] inhibits the reaction [the compound results in increased expression of SREBF1 protein] (PMID 27939985)
- artenimol inhibits the reaction [the compound results in decreased expression of NR1H4 mRNA] (PMID 27939985)
- artenimol inhibits the reaction [the compound results in decreased expression of NR1H4 protein] (PMID 27939985)
- NR1H4 protein inhibits the reaction [the compound results in decreased expression of NR1H4 mRNA] (PMID 27939985, 27939985)
- NR1H4 protein inhibits the reaction [the compound results in decreased expression of NR1H4 protein] (PMID 27939985)
- NR1H4 protein inhibits the reaction [the compound results in decreased expression of PPARA mRNA] (PMID 27939985)
- NR1H4 protein inhibits the reaction [the compound results in decreased expression of PPARA protein] (PMID 27939985)
- NR1H4 protein inhibits the reaction [the compound results in increased expression of SREBF1 mRNA] (PMID 27939985)
- NR1H4 protein inhibits the reaction [the compound results in increased expression of SREBF1 protein] (PMID 27939985)
- NR1I2 protein affects the reaction [the compound results in increased expression of SLCO2B1 mRNA] (PMID 34217791)
- Sirolimus inhibits the reaction [the compound results in decreased expression of NR5A1 protein] (PMID 29524503)
- NRCAM mRNA SNP results in increased susceptibility to the compound (PMID 16123759)
- [the compound co-treated with Folic Acid] results in increased expression of NRP2 mRNA (PMID 23378141)
- [[Gasoline co-treated with the compound] results in increased abundance of [Particulate Matter co-treated with Polycyclic Aromatic Hydrocarbons]] which results in decreased expression of NSL1 mRNA (PMID 29432896)
- [[Gasoline co-treated with the compound] results in increased abundance of [Particulate Matter co-treated with Polycyclic Aromatic Hydrocarbons]] which results in increased expression of NSUN5 mRNA (PMID 29432896)
- [[Gasoline co-treated with the compound] results in increased abundance of [Particulate Matter co-treated with Polycyclic Aromatic Hydrocarbons]] which results in increased expression of NUDT14 mRNA (PMID 29432896)
- OAS3 gene SNP affects the susceptibility to the compound (PMID 35713687)
- the compound results in decreased expression of and affects the localization of OCLN protein (PMID 28412402)
- Plant Extracts inhibits the reaction [the compound results in decreased expression of and affects the localization of OCLN protein] (PMID 28412402)
- [[Gasoline co-treated with the compound] results in increased abundance of [Particulate Matter co-treated with Polycyclic Aromatic Hydrocarbons]] which results in increased expression of OGFOD3 mRNA (PMID 29432896)
- [[Gasoline co-treated with the compound] results in increased abundance of [Particulate Matter co-treated with Polycyclic Aromatic Hydrocarbons]] which results in decreased expression of OIP5 mRNA (PMID 29432896)
- [the compound co-treated with Folic Acid] results in increased expression of OLFM3 mRNA (PMID 23378141)
- [the compound co-treated with Folic Acid] results in increased expression of OLIG3 mRNA (PMID 23378141)
- Silybin inhibits the reaction [the compound results in decreased expression of OPA1 protein] (PMID 35158046)
- Fomepizole inhibits the reaction [the compound results in decreased expression of OPRK1 mRNA] (PMID 17934066)
- OPRM1 gene SNP results in increased susceptibility to the compound (PMID 12815747)
- [the compound co-treated with Folic Acid] results in increased expression of OR5P3 mRNA (PMID 23378141)
- [the compound co-treated with Folic Acid] results in increased expression of ORM2 mRNA (PMID 23378141)
- [[Gasoline co-treated with the compound] results in increased abundance of [Particulate Matter co-treated with Polycyclic Aromatic Hydrocarbons]] which results in decreased expression of OSBPL9 mRNA (PMID 29432896)
- [[Gasoline co-treated with the compound] results in increased abundance of [Particulate Matter co-treated with Polycyclic Aromatic Hydrocarbons]] which results in decreased expression of OSR1 mRNA (PMID 29432896)
- [Folic Acid co-treated with the compound] results in decreased expression of OTX2 mRNA (PMID 25566775)
- [the compound co-treated with Folic Acid] results in increased expression of P3H2 mRNA (PMID 23378141)
- [the compound co-treated with Folic Acid] results in increased expression of P4HA1 mRNA (PMID 23378141)
- [the compound co-treated with Folic Acid] results in increased expression of P4HA2 mRNA (PMID 23378141)
- [[Gasoline co-treated with the compound] results in increased abundance of [Particulate Matter co-treated with Polycyclic Aromatic Hydrocarbons]] which results in decreased expression of PAAF1 mRNA (PMID 29432896)
- [[Gasoline co-treated with the compound] results in increased abundance of [Particulate Matter co-treated with Polycyclic Aromatic Hydrocarbons]] which results in decreased expression of PAGR1 mRNA (PMID 29432896)
- [[Gasoline co-treated with the compound] results in increased abundance of [Particulate Matter co-treated with Polycyclic Aromatic Hydrocarbons]] which results in decreased expression of PAIP2 mRNA (PMID 29432896)
- [the compound co-treated with Folic Acid] results in increased expression of PAM mRNA (PMID 23378141)
- [[Gasoline co-treated with the compound] results in increased abundance of [Particulate Matter co-treated with Polycyclic Aromatic Hydrocarbons]] which results in increased expression of PAM16 mRNA (PMID 29432896)
- the compound results in increased expression of and results in increased cleavage of PARP1 protein (PMID 35149083)
- Silybin inhibits the reaction [the compound results in increased cleavage of PARP1 protein] (PMID 35158046)
- Sirolimus inhibits the reaction [the compound results in increased cleavage of PARP1 protein] (PMID 21410490)
- [Folic Acid co-treated with the compound] results in decreased expression of PCDHB14 mRNA (PMID 25566775)
- [the compound co-treated with Folic Acid] results in decreased expression of PCK2 mRNA (PMID 23378141)
- [[Gasoline co-treated with the compound] results in increased abundance of [Particulate Matter co-treated with Polycyclic Aromatic Hydrocarbons]] which results in increased expression of PCK2 mRNA (PMID 29432896)
- PDE4B gene SNP affects the susceptibility to the compound (PMID 18438686)
- [[Gasoline co-treated with the compound] results in increased abundance of [Particulate Matter co-treated with Polycyclic Aromatic Hydrocarbons]] which results in decreased expression of PDHB mRNA (PMID 29432896)
- Fomepizole inhibits the reaction [the compound results in decreased expression of PDYN mRNA] (PMID 17934066)
- PDYN gene SNP affects the susceptibility to the compound (PMID 18923396)
- [[Gasoline co-treated with the compound] results in increased abundance of [Particulate Matter co-treated with Polycyclic Aromatic Hydrocarbons]] which results in decreased expression of PEG10 mRNA (PMID 29432896)
- Fomepizole inhibits the reaction [the compound results in decreased expression of PENK mRNA] (PMID 17934066)
- PER1 protein promotes the reaction [the compound results in increased expression of PPARG mRNA] (PMID 24144995)
- PER2 gene SNP affects the susceptibility to the compound (PMID 23533602)
- [the compound co-treated with Folic Acid] results in increased expression of PFKFB3 mRNA (PMID 23378141)
- [the compound co-treated with Folic Acid] results in increased expression of PFKFB4 mRNA (PMID 23378141)
- [[Gasoline co-treated with the compound] results in increased abundance of [Particulate Matter co-treated with Polycyclic Aromatic Hydrocarbons]] which results in decreased expression of PFKFB4 mRNA (PMID 29432896)
- [[Gasoline co-treated with the compound] results in increased abundance of [Particulate Matter co-treated with Polycyclic Aromatic Hydrocarbons]] which results in increased expression of PGLS mRNA (PMID 29432896)
- [[Gasoline co-treated with the compound] results in increased abundance of [Particulate Matter co-treated with Polycyclic Aromatic Hydrocarbons]] which results in decreased expression of PHACTR3 mRNA (PMID 29432896)
- [[Gasoline co-treated with the compound] results in increased abundance of [Particulate Matter co-treated with Polycyclic Aromatic Hydrocarbons]] which results in increased expression of PHF5A mRNA (PMID 29432896)
- Silybin inhibits the reaction [the compound results in decreased expression of PINK1 mRNA] (PMID 35595033)
- Silybin inhibits the reaction [the compound results in decreased expression of PINK1 protein] (PMID 35595033)
- [[Gasoline co-treated with the compound] results in increased abundance of [Particulate Matter co-treated with Polycyclic Aromatic Hydrocarbons]] which results in decreased expression of PIP4K2A mRNA (PMID 29432896)
- [[Gasoline co-treated with the compound] results in increased abundance of [Particulate Matter co-treated with Polycyclic Aromatic Hydrocarbons]] which results in decreased expression of PKP2 mRNA (PMID 29432896)
- [[Gasoline co-treated with the compound] results in increased abundance of [Particulate Matter co-treated with Polycyclic Aromatic Hydrocarbons]] which results in increased expression of PLAT mRNA (PMID 29432896)
- [[Gasoline co-treated with the compound] results in increased abundance of [Particulate Matter co-treated with Polycyclic Aromatic Hydrocarbons]] which results in increased expression of PLAU mRNA (PMID 29432896)
- [the compound co-treated with sodium arsenite] results in increased localization of PLCG1 protein (PMID 18182400)
- [[Gasoline co-treated with the compound] results in increased abundance of [Particulate Matter co-treated with Polycyclic Aromatic Hydrocarbons]] which results in increased expression of PLCH2 mRNA (PMID 29432896)
- [[Gasoline co-treated with the compound] results in increased abundance of [Particulate Matter co-treated with Polycyclic Aromatic Hydrocarbons]] which results in increased expression of PLCXD1 mRNA (PMID 29432896)
- [the compound co-treated with Folic Acid] results in increased expression of PLEKHA2 mRNA (PMID 23378141)
- [[Gasoline co-treated with the compound] results in increased abundance of [Particulate Matter co-treated with Polycyclic Aromatic Hydrocarbons]] which results in decreased expression of PLEKHA2 mRNA (PMID 29432896)
- [[Gasoline co-treated with the compound] results in increased abundance of [Particulate Matter co-treated with Polycyclic Aromatic Hydrocarbons]] which results in increased expression of PLEKHG3 mRNA (PMID 29432896)
- [the compound co-treated with Folic Acid] results in increased expression of PLOD2 mRNA (PMID 23378141)
- [[Gasoline co-treated with the compound] results in increased abundance of [Particulate Matter co-treated with Polycyclic Aromatic Hydrocarbons]] which results in decreased expression of PLOD2 mRNA (PMID 29432896)
- [[Gasoline co-treated with the compound] results in increased abundance of [Particulate Matter co-treated with Polycyclic Aromatic Hydrocarbons]] which results in increased expression of PLTP mRNA (PMID 29432896)
- [the compound co-treated with Folic Acid] results in increased expression of POFUT4 mRNA (PMID 23378141)
- [[Gasoline co-treated with the compound] results in increased abundance of [Particulate Matter co-treated with Polycyclic Aromatic Hydrocarbons]] which results in decreased expression of POGLUT1 mRNA (PMID 29432896)
- Fomepizole inhibits the reaction [the compound results in decreased expression of POMC mRNA] (PMID 17934066)
- 3-(3,4-dimethoxyphenyl)propenoic acid inhibits the reaction [the compound results in decreased expression of PPARA mRNA] (PMID 29940154)
- 5,7-dihydroxy-6-methoxy-2-phenylchromen-4-one inhibits the reaction [the compound results in decreased expression of PPARA protein] (PMID 29476730)
- allyl sulfide inhibits the reaction [the compound results in decreased expression of PPARA protein] (PMID 22138249)
- artenimol inhibits the reaction [the compound results in decreased expression of PPARA mRNA] (PMID 27939985)
- artenimol inhibits the reaction [the compound results in decreased expression of PPARA protein] (PMID 27939985)
- the compound inhibits the reaction [GW 7647 results in increased activity of PPARA protein] (PMID 18003597)
- obeticholic acid inhibits the reaction [the compound results in decreased expression of PPARA protein] (PMID 27939985)
- pterostilbene inhibits the reaction [the compound results in decreased expression of PPARA protein] (PMID 34474091)
- RIPK3 protein inhibits the reaction [pterostilbene inhibits the reaction [the compound results in decreased expression of PPARA protein]] (PMID 34474091)
- the compound inhibits the reaction [(4-(((2-(3-fluoro-4-(trifluoromethyl)phenyl)-4-methyl-1,3-thiazol-5-yl)methyl)sulfanyl)-2-methylphenoxy)acetic acid results in increased activity of PPARB protein] (PMID 18003597)
- Cyanamide inhibits the reaction [the compound inhibits the reaction [Rosiglitazone results in increased activity of PPARG protein]] (PMID 17030193)
- the compound inhibits the reaction [9-deoxy-delta-9-prostaglandin D2 results in increased activity of PPARG protein] (PMID 17030193)
- the compound inhibits the reaction [Pioglitazone results in increased activity of PPARG protein] (PMID 17030193)
- the compound inhibits the reaction [Rosiglitazone results in increased activity of PPARG protein] (PMID 17030193)
- Fomepizole inhibits the reaction [the compound inhibits the reaction [Rosiglitazone results in increased activity of PPARG protein]] (PMID 17030193)
- [the compound co-treated with Folic Acid] results in increased expression of PPFIA4 mRNA (PMID 23378141)
- [[Gasoline co-treated with the compound] results in increased abundance of [Particulate Matter co-treated with Polycyclic Aromatic Hydrocarbons]] which results in decreased expression of PPIL3 mRNA (PMID 29432896)
- [[Gasoline co-treated with the compound] results in increased abundance of [Particulate Matter co-treated with Polycyclic Aromatic Hydrocarbons]] which results in decreased expression of PPM1B mRNA (PMID 29432896)
- [[Gasoline co-treated with the compound] results in increased abundance of [Particulate Matter co-treated with Polycyclic Aromatic Hydrocarbons]] which results in increased expression of PPP1R14C mRNA (PMID 29432896)
- [[Gasoline co-treated with the compound] results in increased abundance of [Particulate Matter co-treated with Polycyclic Aromatic Hydrocarbons]] which results in increased expression of PPP1R15A mRNA (PMID 29432896)
- [[Gasoline co-treated with the compound] results in increased abundance of [Particulate Matter co-treated with Polycyclic Aromatic Hydrocarbons]] which results in decreased expression of PPWD1 mRNA (PMID 29432896)
- [[Gasoline co-treated with the compound] results in increased abundance of [Particulate Matter co-treated with Polycyclic Aromatic Hydrocarbons]] which results in decreased expression of PRICKLE1 mRNA (PMID 29432896)
- PRKAA1 protein promotes the reaction [acanthoic acid inhibits the reaction [the compound results in increased expression of TNF mRNA]] (PMID 28964808)
- [the compound results in increased localization of and results in increased activity of PRKCA protein] promotes the reaction [Tetradecanoylphorbol Acetate results in increased abundance of Superoxides] (PMID 10651808)
- [the compound results in increased localization of and results in increased activity of PRKCB protein] promotes the reaction [Tetradecanoylphorbol Acetate results in increased abundance of Superoxides] (PMID 10651808)
- sodium arsenite promotes the reaction [the compound results in increased phosphorylation of PRKCD protein] (PMID 18182400)
- Silybin inhibits the reaction [the compound results in decreased expression of PRKN mRNA] (PMID 35595033)
- Silybin inhibits the reaction [the compound results in decreased expression of PRKN protein] (PMID 35595033)
- [[Gasoline co-treated with the compound] results in increased abundance of [Particulate Matter co-treated with Polycyclic Aromatic Hydrocarbons]] which results in decreased expression of PRRC2C mRNA (PMID 29432896)
- [[Gasoline co-treated with the compound] results in increased abundance of [Particulate Matter co-treated with Polycyclic Aromatic Hydrocarbons]] which results in decreased expression of PRSS23 mRNA (PMID 29432896)
- [the compound co-treated with Folic Acid] results in increased expression of PRTG mRNA (PMID 23378141)
- [[Gasoline co-treated with the compound] results in increased abundance of [Particulate Matter co-treated with Polycyclic Aromatic Hydrocarbons]] which results in increased expression of PSAT1 mRNA (PMID 29432896)
- [the compound co-treated with Folic Acid] results in increased expression of PTCH1 mRNA (PMID 23378141)
- [the compound co-treated with Folic Acid] results in decreased expression of PTCH2 mRNA (PMID 23378141)
- [[Gasoline co-treated with the compound] results in increased abundance of [Particulate Matter co-treated with Polycyclic Aromatic Hydrocarbons]] which results in increased expression of PTGES mRNA (PMID 29432896)
- Cyclosporine inhibits the reaction [the compound results in increased expression of PTGS2 protein] (PMID 26220687)
- Cyclosporine inhibits the reaction [sodium arsenite promotes the reaction [the compound results in increased expression of PTGS2 protein]] (PMID 26220687)
- the compound promotes the reaction [sodium arsenite results in increased expression of PTGS2 mRNA] (PMID 26220687)
- the compound promotes the reaction [sodium arsenite results in increased expression of PTGS2 protein] (PMID 26220687)
- sodium arsenite promotes the reaction [the compound results in increased expression of PTGS2 mRNA] (PMID 26220687)
- sodium arsenite promotes the reaction [the compound results in increased expression of PTGS2 protein] (PMID 26220687)
- [[Gasoline co-treated with the compound] results in increased abundance of [Particulate Matter co-treated with Polycyclic Aromatic Hydrocarbons]] which results in increased expression of PTHLH mRNA (PMID 29432896)
- [[Gasoline co-treated with the compound] results in increased abundance of [Particulate Matter co-treated with Polycyclic Aromatic Hydrocarbons]] which results in decreased expression of PTK2 mRNA (PMID 29432896)
- sodium arsenite promotes the reaction [the compound results in increased phosphorylation of PTK2B protein] (PMID 18182400)
- [the compound co-treated with Folic Acid] results in increased expression of PTPRB mRNA (PMID 23378141)
- acetovanillone inhibits the reaction [the compound results in increased expression of PYCARD protein] (PMID 26079697)
- Acetylcysteine inhibits the reaction [the compound results in increased expression of PYCARD protein] (PMID 26079697)
- [[Gasoline co-treated with the compound] results in increased abundance of [Particulate Matter co-treated with Polycyclic Aromatic Hydrocarbons]] which results in increased expression of PYCARD mRNA (PMID 29432896)
- pterostilbene inhibits the reaction [the compound results in increased expression of PYCARD protein] (PMID 34474091)
- RIPK3 protein inhibits the reaction [pterostilbene inhibits the reaction [the compound results in increased expression of PYCARD protein]] (PMID 34474091)
- [[Gasoline co-treated with the compound] results in increased abundance of [Particulate Matter co-treated with Polycyclic Aromatic Hydrocarbons]] which results in decreased expression of RAB11FIP1 mRNA (PMID 29432896)
- [[Gasoline co-treated with the compound] results in increased abundance of [Particulate Matter co-treated with Polycyclic Aromatic Hydrocarbons]] which results in increased expression of RAB25 mRNA (PMID 29432896)
- [the compound co-treated with sodium arsenite] results in increased localization of RAC1 protein (PMID 18182400)
- [[Gasoline co-treated with the compound] results in increased abundance of [Particulate Matter co-treated with Polycyclic Aromatic Hydrocarbons]] which results in decreased expression of RAD51C mRNA (PMID 29432896)
- [[Gasoline co-treated with the compound] results in increased abundance of [Particulate Matter co-treated with Polycyclic Aromatic Hydrocarbons]] which results in increased expression of RALY mRNA (PMID 29432896)
- [[Gasoline co-treated with the compound] results in increased abundance of [Particulate Matter co-treated with Polycyclic Aromatic Hydrocarbons]] which results in increased expression of RASIP1 mRNA (PMID 29432896)
- [[Gasoline co-treated with the compound] results in increased abundance of [Particulate Matter co-treated with Polycyclic Aromatic Hydrocarbons]] which results in decreased expression of RBBP8 mRNA (PMID 29432896)
- [the compound co-treated with Folic Acid] results in increased expression of RBM14 mRNA (PMID 23378141)
- [[Gasoline co-treated with the compound] results in increased abundance of [Particulate Matter co-treated with Polycyclic Aromatic Hydrocarbons]] which results in decreased expression of RCOR3 mRNA (PMID 29432896)
- [[Gasoline co-treated with the compound] results in increased abundance of [Particulate Matter co-treated with Polycyclic Aromatic Hydrocarbons]] which results in decreased expression of RECQL mRNA (PMID 29432896)

Compound: Ethanol (MeSH D000431)
